CEBPE (CCAAT/enhancer binding protein (C/EBP), epsilon)
Signalling relations curated in SPIKE. Organism: Homo sapiens.

Upstream: RARA regulates (effect not stated) CEBPE by transcription regulation [Park 1999, PMID 10330422]
Interacts with: BATF3 [PMID 12805554]